CAPN10
Type: protein
Organism: Homo sapiens
Identifier: Q9HC96
Protein name: Calpain-10

Curated causal relations that act on it:
RUNX3 (Runt-related transcription factor 3) increases the expression of CAPN10 by transcriptional regulation (indirect).
  Evidence (PMID 17956589; Homo sapiens): Comprehensive analysis using a cDNA microarray showed that RUNX3 upregulated 17 apoptosis-related genes (including FADD, TRAF6, caspase-2, ING1, ING4, Calpain 10, and DNase1) and downregulated 135 apoptosis-related genes (including FLIP, PEA15, TXN2, HSPD1, IKK, and TIAL1) in MKN-1 cells.